L-rhamnose degradation in Bacillus subtilis (strain 168)

Class: Carbohydrate degradation

Sub-pathway: glycerone phosphate from L-rhamnose
Step 1 of 3: L-rhamnose isomerase, gene rhaA (BSU31180), UniProt O05264, EC 5.3.1.14
  L-rhamnopyranose = L-rhamnulose [RHEA:23160]
  Cofactors: Mn(2+)
  Location: Cytoplasm
  Function: Catalyzes the interconversion of L-rhamnose and L-rhamnulose.
  Evidence for the pathway: by sequence model
Step 2 of 3: Rhamnulokinase, gene rhaB (BSU31200), UniProt O05262, EC 2.7.1.5
  L-rhamnulose + ATP = L-rhamnulose 1-phosphate + ADP + H(+) [RHEA:20117]
  Cofactors: Mg(2+)
  Evidence for the pathway: by sequence model
